Events in order:
1. Molecular initiating event: Increase, Reactive oxygen species [cellular level]
2. Key event: Increase, Oxidative Stress [molecular level]
3. Key event: Increase, Lipid peroxidation [molecular level]
4. Key event: Increase, Protein oxidation [molecular level]
5. Key event: Increase, Cytochrome c release [cellular level]
6. Key event: Increase, Endoplasmic reticulum stress [cellular level]
7. Key event: Activation, caspases [cellular level]
8. Key event: Increase, Cell injury/death [cellular level]
9. Adverse outcome: Decrease, Growth [individual level]

Causal links:
- Increase, Reactive oxygen species leads to Increase, Oxidative Stress (adjacent, evidence high, quantitative understanding high)
- Increase, Oxidative Stress leads to Increase, Lipid peroxidation (adjacent, evidence high, quantitative understanding high)
- Increase, Oxidative Stress leads to Increase, Protein oxidation (adjacent, evidence high, quantitative understanding moderate)
- Increase, Lipid peroxidation leads to Increase, Cytochrome c release (adjacent, evidence high, quantitative understanding low)
- Increase, Protein oxidation leads to Increase, Endoplasmic reticulum stress (adjacent, evidence high, quantitative understanding low)
- Increase, Cytochrome c release leads to Activation, caspases (adjacent, evidence high, quantitative understanding low)
- Increase, Endoplasmic reticulum stress leads to Activation, caspases (adjacent, evidence high, quantitative understanding low)
- Activation, caspases leads to Increase, Cell injury/death (adjacent, evidence high, quantitative understanding low)
- Increase, Cell injury/death leads to Decrease, Growth (adjacent, evidence high, quantitative understanding high)

Prototypical stressors: Silver nanoparticles

Taxa (evidence): fish (high), crustaceans (moderate)
Life stages: Not Otherwise Specified (high)
Sex: Unspecific (high)

Name: ROS formation leading to growth inhibition modulated by the Keap1–Nrf2 antioxidant response
Adverse outcome pathway 647, AOP-Wiki. Short name: ROS leading to growth inhibition moduleated by the Keap1–Nrf2 antioxidant response

Abstract:
This AOP describes the linkage between increased reactive oxygen species (ROS) formation and decreased organismal growth. The molecular initiating event is increased ROS formation. When ROS production exceeds the buffering capacity of endogenous antioxidant systems, oxidative stress increases. This oxidative burden leads to oxidative damage to cellular macromolecules through two key-event branches: increased lipid oxidation and increased protein oxidation. Increased lipid and protein oxidation can disrupt cellular homeostasis and contribute to mitochondrial and endoplasmic-reticulum stress responses. These processes are represented by increased cytochrome c release and increased endoplasmic-reticulum stress, which promote increased caspase activation. Caspase activation contributes to increased cell injury and cell death. At the organism level, cumulative cellular injury and loss of viable or functional cells can result in decreased growth. The Keap1-Nrf2 antioxidant response is included as a modulating component of this AOP. ROS-mediated modification of Keap1 cysteine residues promotes Nrf2 nuclear accumulation and induction of antioxidant enzymes. This adaptive response can reduce oxidative stress and influence the threshold, magnitude and progression of downstream key events. This AOP provides a mechanistic framework for linking ROS formation, oxidative macromolecular damage, stress-response signalling, apoptotic activation, cell injury and growth impairment. It is considered broadly applicable across aerobic eukaryotes because ROS formation, oxidative damage, antioxidant defence and regulated cell-death processes are conserved biological features. Growth impairment is included as the adverse outcome because it is a biologically and ecotoxicologically relevant endpoint across multiple taxa.

Background:
Reactive oxygen species (ROS) are produced during normal aerobic metabolism and act as physiological signalling molecules. Their biological effects depend on concentration, duration, cellular location and antioxidant capacity. At controlled levels, ROS participate in redox regulation; when ROS production exceeds antioxidant and repair capacity, oxidative stress can disrupt redox signalling and damage cellular macromolecules (Sies and Jones, 2020; Sies, 2015). In aquatic animals, environmentally induced oxidative stress is a common response to chemical and non-chemical stressors, including metals, pesticides, nanoparticles, radiation and changes in environmental conditions (Lushchak, 2011; Song et al., 2023).
Cells maintain redox homeostasis through antioxidant enzymes, low-molecular-weight redox buffers and stress-response pathways. The Keap1-Nrf2 pathway is a major adaptive defence system against oxidative and electrophilic stress. Keap1 represses Nrf2-dependent activation of antioxidant response elements under basal conditions, while oxidative or electrophilic modification of Keap1 promotes Nrf2 activation and induction of antioxidant and detoxification genes (Itoh et al., 1999; Baird and Yamamoto, 2020). This adaptive response is important for interpreting oxidative-stress outcomes because it can delay, reduce or modify downstream toxicity depending on exposure intensity, duration and biological capacity for compensation. Sustained oxidative stress can affect cell fate through damage to lipids, proteins and other macromolecules, and through interactions with mitochondrial and endoplasmic-reticulum (ER) stress responses. Cytochrome c has a central role in mitochondrial apoptosis, including cardiolipin oxidation and release of proapoptotic factors, followed by Apaf-1/caspase-9 complex formation and activation of the apoptotic protease cascade (Kagan et al., 2005; Li et al., 1997). ER stress is also linked to cell-fate decisions and can contribute to apoptosis when adaptive unfolded-protein responses are insufficient (Cao and Kaufman, 2014; Chen et al., 2023).
Growth impairment is a regulatory and ecotoxicologically relevant apical outcome because growth integrates energy acquisition, metabolism, cellular proliferation, tissue maintenance and development over time. Previous work on AOP development for chronic toxicity has used growth impairment to illustrate how mechanistic information can support interpretation of adverse outcomes relevant to hazard assessment (Groh et al., 2015). The present AOP was developed to organise conserved oxidative-stress biology in a form useful for mechanistic interpretation, chemical prioritisation and future integrated approaches to testing and assessment.

Regulatory relevance (Decrease, Growth):
Growth is a regulatory relevant chronic toxicity endpoint for almost all organisms. Multiple OECD test guidelines have included growth either as a main endpoint of concern, or as an additional endpoint to be considered in the toxicity assessments. Relevant test guidelines include, but not only limited to:
-Test No. 201: Freshwater Alga and Cyanobacteria, Growth Inhibition Test
-Test No. 208: Terrestrial Plant Test: Seedling Emergence and Seedling Growth Test
-Test No. 211: Daphnia magna Reproduction Test
-Test No. 212: Fish, Short-term Toxicity Test on Embryo and Sac-Fry Stages
-Test No. 215: Fish, Juvenile Growth Test
-Test No. 221: Lemna sp. Growth Inhibition Test
-Test No. 228: Determination of Developmental Toxicity to Dipteran Dung Flies (Scathophaga stercoraria L. (Scathophagidae), Musca autumnalis De Geer (Muscidae))
-Test No. 241: The Larval Amphibian Growth and Development Assay (LAGDA)
-Test No. 407: Repeated Dose 28-day Oral Toxicity Study in Rodents
-Test No. 408: Repeated Dose 90-Day Oral Toxicity Study in Rodents
-Test No. 416: Two-Generation Reproduction Toxicity
-Test No. 422: Combined Repeated Dose Toxicity Study with the Reproduction/Developmental Toxicity Screening Test
-Test No. 443: Extended One-Generation Reproductive Toxicity Study
-Test No. 453: Combined Chronic Toxicity/Carcinogenicity Studies

Known modulating factors:
Modulating Factor (MF) | Influence or Outcome | KER(s) involved
| |

References:
Chen, X., Shi, C., He, M., Xiong, S., & Xia, X. (2023). Endoplasmic reticulum stress: Molecular mechanism and therapeutic targets. Signal Transduction and Targeted Therapy, 8, 352. https://doi.org/10.1038/s41392-023-01570-w
Groh, K. J., Carvalho, R. N., Chipman, J. K., Denslow, N. D., Halder, M., Murphy, C. A., Roelofs, D., Rolaki, A., Schirmer, K., & Watanabe, K. H. (2015). Development and application of the adverse outcome pathway framework for understanding and predicting chronic toxicity: II. A focus on growth impairment in fish. Chemosphere, 120, 778-792. https://doi.org/10.1016/j.chemosphere.2014.10.006
Itoh, K., Wakabayashi, N., Katoh, Y., Ishii, T., Igarashi, K., Engel, J. D., & Yamamoto, M. (1999). Keap1 represses nuclear activation of antioxidant responsive elements by Nrf2 through binding to the amino-terminal Neh2 domain. Genes & Development, 13(1), 76-86. https://doi.org/10.1101/gad.13.1.76
Kagan, V. E., Tyurin, V. A., Jiang, J., Tyurina, Y. Y., Ritov, V. B., Amoscato, A. A., Osipov, A. N., Belikova, N. A., Kapralov, A. A., Kini, V., Vlasova, I. I., Zhao, Q., Zou, M., Di, P., Svistunenko, D. A., Kurnikov, I. V., & Borisenko, G. G. (2005). Cytochrome c acts as a cardiolipin oxygenase required for release of proapoptotic factors. Nature Chemical Biology, 1(4), 223-232. https://doi.org/10.1038/nchembio727
Li, P., Nijhawan, D., Budihardjo, I., Srinivasula, S. M., Ahmad, M., Alnemri, E. S., & Wang, X. (1997). Cytochrome c and dATP-dependent formation of Apaf-1/caspase-9 complex initiates an apoptotic protease cascade. Cell, 91(4), 479-489. https://doi.org/10.1016/S0092-8674(00)80434-1
Lushchak, V. I. (2011). Environmentally induced oxidative stress in aquatic animals. Aquatic Toxicology, 101(1), 13-30. https://doi.org/10.1016/j.aquatox.2010.10.006
Sies, H. (2015). Oxidative stress: A concept in redox biology and medicine. Redox Biology, 4, 180-183. https://doi.org/10.1016/j.redox.2015.01.002
Sies, H., & Jones, D. P. (2020). Reactive oxygen species (ROS) as pleiotropic physiological signalling agents. Nature Reviews Molecular Cell Biology, 21(7), 363-383. https://doi.org/10.1038/s41580-020-0230-3
Song, C., Sun, C., Liu, B., & Xu, P. (2023). Oxidative stress in aquatic organisms. Antioxidants, 12(6), 1223. https://doi.org/10.3390/antiox12061223